A drug

Properties:
  Formula: C20H26N2O4. HCl
  Exact mass: 394.1659
  Mol weight: 394.89

Efficacy:
  Prokinetic, Dopamine receptor antagonist

Targets:
  DRD2
  ACHE

Pathways of the targets:
  Neuroactive ligand-receptor interaction (hsa04080)
  Cholinergic synapse (hsa04725)
  Dopaminergic synapse (hsa04728)

Metabolism:
  Enzyme: FMO1, FMO3

Class:
  Neuropsychiatric agent
  DG01595  Cholinesterase inhibitor
  DG01593  Acetylcholinesterase inhibitor
  DG01594  Butyrylcholinesterase inhibitor
  Gastrointestinal agent
  DG01763  Propulsive
  Metabolizing enzyme substrate
  DG03306  FMO substrate
  DG03191  FMO1 substrate
  DG02950  FMO3 substrate

This drug is Itopride hydrochloride (JAN).
KEGG drug D02729
Also called: Ganaton (TN)

Classification:
  Anatomical Therapeutic Chemical (ATC) classification > A ALIMENTARY TRACT AND METABOLISM > A03 DRUGS FOR FUNCTIONAL GASTROINTESTINAL DISORDERS > A03F PROPULSIVES > A03FA Propulsives > A03FA07 Itopride
  Therapeutic category of drugs in Japan > 2  Agents affecting individual organs > 23  Digestive organ agents > 239  Miscellaneous > 2399  Others
  Risk category of Japanese OTC drugs > First-class OTC drugs > Inorganic and organic chemicals > Itopride hydrochloride
  Drug groups > Neuropsychiatric agent > DG01595  Cholinesterase inhibitor > DG01593  Acetylcholinesterase inhibitor > DG01395  Itopride
  Drug groups > Neuropsychiatric agent > DG01595  Cholinesterase inhibitor > DG01594  Butyrylcholinesterase inhibitor > DG01395  Itopride
  Drug groups > Gastrointestinal agent > DG01763  Propulsive > DG01395  Itopride
  Drug groups > Metabolizing enzyme substrate > DG03306  FMO substrate > DG03191  FMO1 substrate > DG01395  Itopride
  Drug groups > Metabolizing enzyme substrate > DG03306  FMO substrate > DG02950  FMO3 substrate > DG01395  Itopride
  Target-based classification of drugs > G Protein-coupled receptors > Rhodopsin family > Dopamine > DRD2
  Target-based classification of drugs > Enzymes > Hydrolases (EC3) > Carboxylic-ester hydrolases > ACHE
  Drug metabolizing enzymes and transporters [br08309.html] > Drug metabolizing enzymes
  Rx-to-OTC switch list in Japan [br08314.html]

Comment:
  Benzamide derivative
  Therapeutic category: 2399
  ATC code: A03FA07
  Chemical structure group: DG01395
  Product (DG01395): D02729<JP>

Cross-references:
  CAS: 122892-31-3
  PubChem: 17396896
  LigandBox: D02729
  NIKKAJI: J557.524I
